Fluconazole
Homo sapiens, Comparative Toxicogenomics Database, MeSH D015725

Fluconazole results in decreased activity of protein:
- CYP19A1 (PMID 31330226)
- CYP2C19 (PMID 15963096)
- CYP2C19 (PMID 12464242)
- CYP2C9 (PMID 15328084)
- CYP3A4 (PMID 15784650)
- CYP51A1 (PMID 16989930)

Fluconazole affects the activity of protein:
- CYP17A1 (PMID 31330226)

Fluconazole results in increased expression of mRNA:
- STAR (PMID 23038793)

Interactions in context:
- [Fluconazole results in decreased activity of CYP19A1 protein] which results in decreased chemical synthesis of Estrone (PMID 31330226)
- [Fluconazole results in decreased activity of CYP19A1 protein] which results in decreased metabolism of Androstenedione (PMID 31330226)
- CYP2C19 protein results in increased metabolism of Fluconazole (PMID 17702393)
- [Fluconazole results in decreased activity of CYP2C19 protein] which results in decreased metabolism of Omeprazole (PMID 26599973)
- Fluconazole affects the reaction [CYP2C9 gene polymorphism affects the metabolism of Flurbiprofen] (PMID 18378563)
- Fluconazole binds to and results in decreased activity of CYP2C9 protein (PMID 28887089)
- Fluconazole inhibits the reaction [CYP2C9 protein affects the metabolism of Diclofenac] (PMID 16081671)
- [Fluconazole results in decreased activity of CYP2C9 protein] which results in decreased metabolism of Diclofenac (PMID 26599973)
- CYP51A1 gene inhibits the reaction [Fluconazole results in decreased chemical synthesis of Ergosterol] (PMID 18694951)
- CYP51A1 gene inhibits the reaction [Fluconazole results in decreased metabolism of and results in increased abundance of 14-methylergosta-8,24(28)-dien-3,6-diol] (PMID 18694951)
- CYP51A1 gene inhibits the reaction [Fluconazole results in decreased metabolism of and results in increased abundance of Lanosterol] (PMID 18694951)
- CYP51A1 gene results in decreased susceptibility to Fluconazole (PMID 18694951)
- Fluconazole inhibits the reaction [Rifampin results in increased activity of NR1I2 protein] (PMID 17438109)
- Fluconazole inhibits the reaction [[Uridine Diphosphate Glucuronic Acid co-treated with UGT2B7 protein] results in increased glucuronidation of Labetalol] (PMID 18098064)

Effects on cell and tissue processes:
- Fluconazole affects C21-steroid hormone metabolic process, in Adrenal Cortex, Cell Line (PMID 23038793)
- Fluconazole affects C21-steroid hormone metabolic process, in Adrenal Cortex, Cell Line, Tumor (PMID 23038793)
- [Fluconazole affects C21-steroid hormone metabolic process] which affects the abundance of 17-alpha-Hydroxyprogesterone, in Adrenal Cortex, Cell Line, Tumor (PMID 23038793)
- [Fluconazole affects C21-steroid hormone metabolic process] which results in decreased abundance of 17-alpha-Hydroxypregnenolone, in Adrenal Cortex, Cell Line, Tumor (PMID 23038793)
- [Fluconazole affects C21-steroid hormone metabolic process] which results in decreased abundance of 17-alpha-Hydroxypregnenolone, in Adrenal Cortex, Cell Line (PMID 23038793)
- [Fluconazole affects C21-steroid hormone metabolic process] which results in decreased abundance of Androstenedione, in Adrenal Cortex, Cell Line (PMID 23038793)
- [Fluconazole affects C21-steroid hormone metabolic process] which results in decreased abundance of Androstenedione, in Adrenal Cortex, Cell Line, Tumor (PMID 23038793)
- [Fluconazole affects C21-steroid hormone metabolic process] which results in decreased abundance of Corticosterone, in Adrenal Cortex, Cell Line (PMID 23038793)
- [Fluconazole affects C21-steroid hormone metabolic process] which results in decreased abundance of Cortodoxone, in Adrenal Cortex, Cell Line, Tumor (PMID 23038793)
- [Fluconazole affects C21-steroid hormone metabolic process] which results in decreased abundance of Desoxycorticosterone, in Adrenal Cortex, Cell Line, Tumor (PMID 23038793)
- [Fluconazole affects C21-steroid hormone metabolic process] which results in decreased abundance of Hydrocortisone, in Adrenal Cortex, Cell Line (PMID 23038793)
- [Fluconazole affects C21-steroid hormone metabolic process] which results in decreased abundance of Pregnenolone, in Adrenal Cortex, Cell Line (PMID 23038793)
- [Fluconazole affects C21-steroid hormone metabolic process] which results in decreased abundance of Pregnenolone, in Adrenal Cortex, Cell Line, Tumor (PMID 23038793)
- [Fluconazole affects C21-steroid hormone metabolic process] which results in decreased abundance of Progesterone, in Adrenal Cortex, Cell Line, Tumor (PMID 23038793)
- [Fluconazole affects C21-steroid hormone metabolic process] which results in decreased abundance of Testosterone, in Adrenal Cortex, Cell Line, Tumor (PMID 23038793)
- [Fluconazole affects C21-steroid hormone metabolic process] which results in decreased abundance of Testosterone, in Adrenal Cortex, Cell Line (PMID 23038793)
- [Fluconazole affects C21-steroid hormone metabolic process] which results in increased abundance of 17-alpha-Hydroxyprogesterone, in Adrenal Cortex, Cell Line (PMID 23038793)
- [Fluconazole affects C21-steroid hormone metabolic process] which results in increased abundance of Cortodoxone, in Adrenal Cortex, Cell Line (PMID 23038793)
- [Fluconazole affects C21-steroid hormone metabolic process] which results in increased abundance of Desoxycorticosterone, in Adrenal Cortex, Cell Line (PMID 23038793)
- [Fluconazole affects C21-steroid hormone metabolic process] which results in increased abundance of Progesterone, in Adrenal Cortex, Cell Line (PMID 23038793)
- Fluconazole results in decreased male genitalia morphogenesis, in Genitalia, Male (PMID 28637461)
- [Fluconazole affects the activity of CYP17A1 protein] which results in increased negative regulation of lyase activity, in Adrenal Cortex, Cell Line, Tumor (PMID 31330226)
- [[Fluconazole affects the activity of CYP17A1 protein] which results in increased negative regulation of lyase activity] which results in decreased chemical synthesis of Androstenedione, in Adrenal Cortex, Cell Line, Tumor (PMID 31330226)
- [[Fluconazole affects the activity of CYP17A1 protein] which results in increased negative regulation of lyase activity] which results in decreased metabolism of 17-alpha-Hydroxyprogesterone, in Adrenal Cortex, Cell Line, Tumor (PMID 31330226)
- CYP51A1 gene inhibits the reaction [Fluconazole results in decreased positive regulation of cell population proliferation] (PMID 18694951)
- [Fluconazole affects the activity of CYP17A1 protein] which results in increased positive regulation of oxidoreductase activity, in Adrenal Cortex, Cell Line, Tumor (PMID 31330226)
- [[Fluconazole affects the activity of CYP17A1 protein] which results in increased positive regulation of oxidoreductase activity] which results in increased chemical synthesis of 17-alpha-Hydroxyprogesterone, in Adrenal Cortex, Cell Line, Tumor (PMID 31330226)
- [[Fluconazole affects the activity of CYP17A1 protein] which results in increased positive regulation of oxidoreductase activity] which results in increased hydroxylation of Progesterone, in Adrenal Cortex, Cell Line, Tumor (PMID 31330226)
- Fluconazole affects regulation of steroid hormone biosynthetic process, in Adrenal Cortex, Cell Line, Tumor (PMID 31330226)
- [Fluconazole affects regulation of steroid hormone biosynthetic process] which results in decreased abundance of Androstenedione, in Adrenal Cortex, Cell Line, Tumor (PMID 31330226)
- [Fluconazole affects regulation of steroid hormone biosynthetic process] which results in decreased abundance of Cortisone, in Adrenal Cortex, Cell Line, Tumor (PMID 31330226)
- [Fluconazole affects regulation of steroid hormone biosynthetic process] which results in decreased abundance of Cortodoxone, in Adrenal Cortex, Cell Line, Tumor (PMID 31330226)
- [Fluconazole affects regulation of steroid hormone biosynthetic process] which results in decreased abundance of Dehydroepiandrosterone, in Adrenal Cortex, Cell Line, Tumor (PMID 31330226)
- [Fluconazole affects regulation of steroid hormone biosynthetic process] which results in decreased abundance of Desoxycorticosterone, in Adrenal Cortex, Cell Line, Tumor (PMID 31330226)
- [Fluconazole affects regulation of steroid hormone biosynthetic process] which results in decreased abundance of Estrone, in Adrenal Cortex, Cell Line, Tumor (PMID 31330226)
- [Fluconazole affects regulation of steroid hormone biosynthetic process] which results in decreased abundance of Hydrocortisone, in Adrenal Cortex, Cell Line, Tumor (PMID 31330226)
- [Fluconazole affects regulation of steroid hormone biosynthetic process] which results in decreased abundance of Testosterone, in Adrenal Cortex, Cell Line, Tumor (PMID 31330226)
- [Fluconazole affects regulation of steroid hormone biosynthetic process] which results in increased abundance of 17-alpha-Hydroxyprogesterone, in Adrenal Cortex, Cell Line, Tumor (PMID 31330226)
- [Fluconazole affects regulation of steroid hormone biosynthetic process] which results in increased abundance of Progesterone, in Adrenal Cortex, Cell Line, Tumor (PMID 31330226)
